BioModels BIOMD0000000324: Morris1981_MuscleFibre_Voltage_full

Organism: Balanus nubilus
Publication: PMID 7260316
Annotated as: GO:0005245, GO:0005249, GO:0001508

This is the full model (eq. 1 and 2) of the voltage oscillations in barnacle muscle fibers described in the article:
Voltage oscillations in the barnacle giant muscle fiber.
Morris C, Lecar H. Biophys J. 1981 Jul;35(1):193-213. PubmedID:7260316; DOI:10.1016/S0006-3495(81)84782-0
Abstract:
Barnacle muscle fibers subjected to constant current stimulation produce a variety of types of oscillatory behavior when the internal medium contains the Ca++ chelator EGTA. Oscillations are abolished if Ca++ is removed from the external medium, or if the K+ conductance is blocked. Available voltage-clamp data indicate that the cell's active conductance systems are exceptionally simple. Given the complexity of barnacle fiber voltage behavior, this seems paradoxical. This paper presents an analysis of the possible modes of behavior available to a system of two noninactivating conductance mechanisms, and indicates a good correspondence to the types of behavior exhibited by barnacle fiber. The differential equations of a simple equivalent circuit for the fiber are dealt with by means of some of the mathematical techniques of nonlinear mechanics. General features of the system are (a) a propensity to produce damped or sustained oscillations over a rather broad parameter range, and (b) considerable latitude in the shape of the oscillatory potentials. It is concluded that for cells subject to changeable parameters (either from cell to cell or with time during cellular activity), a system dominated by two noninactivating conductances can exhibit varied oscillatory and bistable behavior.
The model consists of the differential equations (1) and (2) given on pages 195 and 196 of the article. There is one typo in the equation for I in (1), gL(VL) should be gL(V - VL). This was changed in the SBML file. As there are no current values given, for reproducing the time courses in figure 6 an applied current of 50 uA was assumed. The legend for the broken and the full line in this figure seems to be confounded in the article.
Originally created by libAntimony v1.4 (using libSBML 3.4.1)

Compartments: musclefibre (size 1) FMA:30316

Rules and equations
- Minf = (1 + tanh((V - V1) / V2)) / 2
- d(V)/dt = (Iapp - gL * (V - VL) - gCa * M * (V - VCa) - gK * N * (V - VK)) / C
- Ninf = (1 + tanh((V - V3) / V4)) / 2
- lambdaN = lambdaN_bar * cosh((V - V3) / (2 * V4))
- lambdaM = lambdaM_bar * cosh((V - V1) / (2 * V2))
- d(N)/dt = lambdaN * (Ninf - N)
- d(M)/dt = lambdaM * (Minf - M)

Parameters
V = -50 mV; V1 = 0 mV; V2 = 15 mV; V3 = 10 mV; V4 = 10 mV; lambdaN_bar = 0.1 per ms; lambdaM_bar = 1 per ms; Iapp (I) = 50 microA per cm2; gL = 2 mS per cm2; VL = -50 mV; gCa = 4 mS per cm2; VCa = 100 mV
gK = 8 mS per cm2; N; VK = -70 mV; C = 20 microF per cm2; M

Initial assignments
- N = (1 + tanh((V - V3) / V4)) / 2
- M = (1 + tanh((V - V1) / V2)) / 2